Curated chemical-gene interactions, Comparative Toxicogenomics Database
Organism: Homo sapiens

Interactions in context:
- GCG protein alternative form results in decreased susceptibility to the compound (PMID 9674488)

Effects on cell and tissue processes:
- [trandolapril co-treated with the compound] affects negative regulation of systemic arterial blood pressure, in Arteries (PMID 8745662)
- the compound results in decreased regulation of blood pressure, in Blood Vessels (PMID 18843604)

Compound: Calcium Channel Blockers (MeSH D002121)
